Automatic matches of the figure's words to Homo sapiens gene names (unchecked): MSC, BMP2, MTOR

Caption: (a) Differentiation potential of mesenchymal stem cells. (b) 1. BMP2 binds to the BMP receptors on the plasma membrane causing the release of CK2 from three distinct sites on BMPRIa. This allows BMPRIa to release a signal along several pathways such as Smad, ERK, mTOR. 2. CK2.3 acts intracellular and inhibits binding of CK2 to BMPRIa leading to the activation of the ERK signaling pathway., Shown here is the pathway by which CK2.3 increases osteogenesis.
Paper: Mathematical modeling of the effects of CK2.3 on mineralization in osteoporotic bone. A Lisberg, et al. CPT Pharmacometrics Syst Pharmacol. 2017 Mar;6(3):208-215. PMC5351412, F1
Pathway figure: Differentiation potential of mesenchymal stem cells
